Operon: kbaZ-agaVWA
Species: Escherichia coli K-12 MG1655
Database: RegulonDB 14.5
Location: 3278914-3281625, forward strand
Promoter sequences: the transcription start is the capital letter

Genes in order:
1. kbaZ (b3132): D-tagatose 6-phosphate 4-epimerase 1
2. agaV (b3133): N-acetyl-D-galactosamine specific PTS enzyme IIB component
3. agaW (b3134): N-acetyl-D-galactosamine specific PTS truncated enzyme IIC component
4. agaA (b3135): putative truncated N-acetylgalactosamine-6-phosphate deacetylase

Transcription units:
- kbaZ, agaV, agaW, agaA, from promoter kbaZp (sigma70), start -48 from kbaZ, sequence agatcagaaaaccattatctttcgttttatttttatctcaccatgacgcagtatcaactgAaacaaaacgaaagattaata; activated by CRP-cyclic-AMP; repressed by AgaR. Weak evidence, PMID 10931310.
